OptFlux repository model iMF721: ATP biosynthesis
Organism: an organism that the file does not name
1 reaction and 9 genes.
The model file names no subsystems; reactions are grouped by the subsystem or pathway that their identifiers have in BiGG, VMH, KEGG or MetaCyc, so a group may be only a fragment of its pathway.

reaction | equation | compartment | EC | gene rule | PMID
rxn10042: ATP synthase (four protons for one ATP) | ADP [cytosol] + Phosphate [cytosol] + 4 H+ [extracellular] <=> H2O [cytosol] + ATP [cytosol] + 3 H+ [cytosol] | several | 3.6.3.14, 7.1.2.2 | PSHAa3015 and PSHAa3014 and PSHAa3013 and PSHAa3012 and PSHAa3011 and PSHAa3010 and PSHAa3009 and PSHAa3008 and PSHAa3007 | -